Glycan: (Gal)1 (GlcNAc)3 (Man)3 (Neu5Ac)1 (Asn)1
KEGG glycan G04528

## Properties
  Mass: 1549.4 (Asn)
  Composition: (Gal)1 (GlcNAc)3 (Man)3 (Neu5Ac)1 (Asn)1

## Cross-references
  CCSD
  GlyTouCan: G88421PE
  JCGGDB: JCGG-STR012018
